MNXR205345: reaction in the MetaNetX namespace

Reaction: calcitetrol (MNXM1104507) + H(+) (MNXM1) + O2 (MNXM735438) + NADPH (MNXM738702) = NADP(+) (MNXM5) + (1S)-1,25-dihydroxy-24-oxocalciol (MNXM735795) + 2 H2O (WATER)
Mass and charge balanced.

The same reaction in each source database:
- VMH HMR_2142: O2 + h + Nicotinamide adenine dinucleotide phosphate - reduced + calcitetrol => 2 Water + Nicotinamide adenine dinucleotide phosphate + 24-oxo-1alpha,25-dihydroxyvitamin D3
- VMH HMR_2143: O2 + h + Nicotinamide adenine dinucleotide phosphate - reduced + calcitetrol => 2 Water + Nicotinamide adenine dinucleotide phosphate + 24-oxo-1alpha,25-dihydroxyvitamin D3
